Relations of Homo sapiens aldehydo-N-acetyl-D-mannosamine in Recon X, through Pathway Commons
These relations were computed from reaction records, so a cited paper may support only one of the underlying steps.

aldehydo-N-acetyl-D-mannosamine is produced from N-acetylneuraminate [PMID 16147865, 22692205]; UDP-N-acetyl-alpha-D-glucosamine(2-) [PMID 3740419, 4337336, 5063602, 5417402, 7252518, 9305887 and 11 more]; aldehydo-N-acetyl-D-glucosamine [PMID 12499362].
aldehydo-N-acetyl-D-mannosamine is used to produce N-acetyl-D-mannosamine 6-phosphate(2-) [PMID 10330343, 10431835, 11308027]; N-acetylneuraminate; aldehydo-N-acetyl-D-glucosamine [PMID 9990133, 11726282, 12499362, 21073341].
aldehydo-N-acetyl-D-mannosamine reacts with pyruvate.